Shared biological pathway activation between chemotherapeutic agent treatments
In vitro analysis of ovarian cancer response to cisplatin, carboplatin, and paclitaxel identifies common pathways that are also associated with overall patient survival. E Bicaku, et al. Br J Cancer. 2012 Jun 5;106(12):1967-1975. PMC3388569, F2

Shared biological pathway activation between chemotherapeutic agent treatments. The Pearson correlation test was performed to analyse the relationship between IC50 values and gene expression. Genes whose expression highly correlated with the IC50 value associated with each drug (P<0.01) were uploaded into the GeneGo MetaCore software to identify significantly represented pathways (P<0.05). (A) Ovarian cancer cell line sensitivity to carboplatin or cisplatin treatment was associated with 1201 and 454 genes, respectively. Genes associated with OVCA sensitivity to carboplatin and cisplatin were represented in 77 (carboplatin) and 68 (cisplatin) biological pathways. (B) Ovarian cancer cell line sensitivity to paclitaxel or carboplatin plus paclitaxel treatment was associated with the expression of 1025 and 1049 genes, respectively. Genes associated with OVCA sensitivity were represented in 64 (paclitaxel) and 25 (carboplatin plus paclitaxel) biological pathways. (C) Ovarian cancer cell line sensitivity to carboplatin plus paclitaxel treatment or carboplatin was associated with the expression of 1049 and 1201 genes, respectively. Genes associated with OVCA sensitivity were represented in 25 (carboplatin plus paclitaxel) and 77 (carboplatin) biological pathways. (D) Ovarian cancer cell line sensitivity to carboplatin plus paclitaxel treatment or cisplatin treatment was associated with the expression of 1049 and 454 genes, respectively. Genes associated with OVCA sensitivity were represented in 25 (carboplatin plus paclitaxel) and 68 (cisplatin) biological pathways.

Automatic matches of the figure's words to Homo sapiens gene names (unchecked): BAD, HTR1A, APC, ESR1, HTR2A, MIF
